Caption: Metabotropic glutamate receptor (mGluR) modulation in the mammalian brainstem interaural level differences (ILD) pathway. Modulation of neuronal properties by mGluRs has been observed at the ILD-coding site lateral superior olivary (LSO), as well as the input nuclei, anteroventral cochlear nucleus (AVCN) and medial nucleus trapezoid body (MNTB). At the LSO, groups I and II mGluRs at the postsynaptic site generate Ca2+signaling. Presynaptic group II mGluRs regulate the inhibitory input from MNTB while groups II and III mGluRs regulate the excitatory input from AVCN. At the AVCN, the group I mGluRs facilitate the excitability of bushy cells. At the MNTB, besides facilitating the excitability, the group I mGluRs exert release-mode dependent modulation on both the excitatory and inhibitory inputs to MNTB. Group III mGluRs may also be involved in modulating the excitatory input to MNTB. The text boxes containing the subtypes of mGluRs indicate postsynaptic (within a particular nucleus) or presynaptic (outside of the nucleus) modulation.
Paper: Neuromodulation by mGluRs in Sound Localization Circuits in the Auditory Brainstem. Nupur Goel, et al. Front Neural Circuits. 2020;14:599600. PMC7674593, F1
Pathway figure: Metabotropic glutamate receptor (mGluR) modulation in the mammalian brainstem interaural level differences (ILD) pathway
